BCL3 (Homo sapiens): relations recorded in PhosphoSitePlus

BCL3 has its phosphorylation controlled by AKT1 [PMID 21712546, 22424773, 23186163, 23312004, 23911959, 24275569 and 5 more]; CHUK [PMID 21712546, 28689659]; GSK3A [PMID 15469820]; IKBKB [PMID 21712546, 28689659].